Kinetic measurements of one enzymatic reaction
Saccharomyces cerevisiae: peptide-N4-(N-acetyl-beta-glucosaminyl)asparagine amidase (EC 3.5.1.52), PNG1 (Q02890). Source: Site-directed mutagenesis study of yeast peptide:N-glycanase. Insight into the reaction mechanism of deglycosylation (PMID 11812789).
  forward direction; recombinant; pH 6.6, 25 °C; concentration(Leu-Asn(GlcNAc5Man3Gal3)-Asn-Ser-Arg) 0.0001 to 0.001 M, Km(Leu-Asn(GlcNAc5Man3Gal3)-Asn-Ser-Arg) 0.00021 M, Vmax 2.333e-06 mol s^-1 g^-1
  forward direction

Reaction: H2O + Leu-Asn(GlcNAc5Man3Gal3)-Asn-Ser-Arg <-> NH3 + Leu-Asp-Asn-Ser-Arg + GlcNAc5Man3Gal3 (SABIO-RK)